Relations of Homo sapiens FAM74A6 in Comparative Toxicogenomics Database, through Pathway Commons

FAM74A6 is affected by propofol [PMID 35238236].